Itgax: innate immunity interactions
Curated in InnateDB. Organism: Mus musculus.

Irf4 physically associates with Itgax promoter (physical association; Itgax DNA). chromatin immunoprecipitation assay, bone marrow, PMID 23284905
Runx3 physically associates with Itgax gene (physical association; Itgax DNA). chromatin immunoprecipitation array, dendritic cell, bone marrow, PMID 24204843
Sfpi1 physically associates with Itgax promoter (physical association; Itgax DNA). chromatin immunoprecipitation assay, bone marrow, PMID 23284905